Possible Homo sapiens genes, matched automatically to the figure's text: TLR1, CTRL, CDKN2A, EBF2, EBF1, ETF1, ZFP36L2

Caption: DEGs mapped to the plant hormone signaling transduction pathways in leaves. (a) Auxin signaling pathway, (b) ABA signaling pathway and (c) ethylene signaling pathway. Upper and lower color box indicate difference between 3.75‰ and the control, between 7.5‰ and the control, respectively. Red: up-regulated compared with the control. Green: down-regulated compared with the control.
Paper: Transcriptome analyses revealed molecular responses of Cynanchum auriculatum leaves to saline stress. Ming Zhang, et al. Sci Rep. 2020;10:449. PMC6965089, F3
Pathway figure: DEGs mapped to the plant hormone signaling transduction pathways in leaves
